Reaction: D-glucopyranose 1-phosphate (MNXM1364212) = Glycogen (MNXM738130) + phosphate (MNXM9)
Not balanced or not checked.
Compounds:
- D-glucopyranose 1-phosphate (MNXM1364212; chebi:57629), C6H11O9P, charge -2, SMILES O=P([O-])([O-])OC1O[C@H](CO)[C@@H](O)[C@H](O)[C@H]1O
- Glycogen (MNXM738130; biggM:glycogen), C24H42O21, charge 0, SMILES OCC1OC(OC2C(CO)OC(OC3C(CO)OC(OC4C(CO)OC(O)C(O)C4O)C(O)C3O)C(O)C2O)C(O)C(O)C1O
- phosphate (MNXM9; chebi:43474), HO4P, charge -2, SMILES [H]OP(=O)([O-])[O-]

The same reaction in each source database:
- BiGG: D-Glucose 1-phosphate = Glycogen C6H10O5 + Phosphate

Names: Glycogen phosphorylase

Source identifiers: BiGG GLCP
MetaNetX MNXR145036
